Candidate Homo sapiens genes, from OCR of the figure and alias matching: TGFBR2, LATS2, TRAF6, NOTCH1, MMP11, MMP1
Candidate Mus musculus genes, from OCR of the figure and alias matching: Mir146, Tgfbr2, Lats2, Traf6, Notch1

Caption: The role of exosomes in radiation-induced skin damage. Mmu-miR-291a-3p derived from ESCs can restrain cell senescence through the TGF-βR2 signalling pathway and accelerate the healing process of skin incisions in elderly mice. MSC- exosomal miR-135a increases epithelial cell migration by inhibiting the expression of the gene encoding LATS2 during skin wound healing. MSC-exosomal miR-126 can activate PI3K-Akt and MAPK pathways and promote the skin healing process. MSC-exosomal miR-146 up-regulates the expression of M2- related genes (such as TRAF6 and IRAK1) by targeting NF-κB signals, and miR-34 targets Notch1 to inhibit transcriptional pro-inflammatory cytokines encoding M1-related genes, such as IL-6 and TNF-α. Plasma-derived exosomes can promote wound healing by enhancing the expression of radiation resistance-related genes and regulating cell proliferation and ferroptosis of fibroblasts after radiation. In nude mice with ultraviolet B-induced skin photoaging, the exosomes derived from HDF have anti-skin senescence properties by down-regulating TNF-α and up-regulating TGF-β, causing the expression of type I procollagen to increase and the expression of MMP-1 to decrease observably. In a photoaging skin model of rats induced by ultraviolet B radiation, exosomes from adipose-derived stem cells increased the expression of type I collagen mRNA and decreased mRNA expression, including type III collagen, MMP-1 and MMP-3, thus significantly improving the photoinjury of skin. Irradiated HaCaT keratinocytes secrete exosomal miR-27a, which up-regulates the expression of miR-27a in bystander WS1 fibroblasts, resulting in decreased MMP-2 expression, which delays cell migration and increases ROS level, resulting in prolonged wound healing time. ESC embryonic stem cells, TGF-βR2 transforming growth factor-beta receptor 2, MSC mesenchymal stem cell, LATS2 large tumour suppresser homolog 2, MAPK mitogen-activated protein kinase, TRAF6 tumour necrosis factor receptor-associated factor 6, IRAK1 interleukin-1 receptor associated kinase 1, IL6 interleukin 6, TNF-α tumour necrosis factor-alpha, TGF-β transforming growth factor-beta, HDF human dermal fibroblast, MMP matrix metalloproteinase, ROS reactive oxygen species
Paper: Therapeutic implications of exosomes in the treatment of radiation injury. Shijie Dai, et al. Burns Trauma. 2022;10:tkab043. PMC8778593, F2
Pathway figure: Therapeutic implications of exosomes in the treatment of radiation injury
